NAD salvage pathway III

Organism: Homo sapiens
Source: HumanCyc (Pathway Commons 12) PWY3O-4106

General Background Nicotinamide adenine dinucleotide (NAD) and its phosphorylated derivative, nicotinamide adenine dinucleotide phosphate (NADP) are two of the most important coenzymes in redox reactions in the cell. Generally, NAD is involved in catabolic reactions, while NADP is involved in anabolic reactions. Because of the positive charge on the nitrogen atom in the nicotinamide ring, the oxidized forms of these compounds are often depicted as NAD+ and NADP+, respectively. Most oxidation reactions in cells are accomplished by the removal of hydrogen atoms. In reactions where NAD or NADP participate, two hydrogen atoms are typically removed from the substrate. During the reduction of NAD+ (or NADP+) the molecule acquires two electrons and one proton, while the second proton is released into the medium. Thus a typical reaction involving NAD is in the form: NAD+ + 2H -> NADH + H+ Additional roles for NAD in the cell have been suggested, including involvement in transcriptional regulation, longevity, and age-associated diseases. NAD is synthesised via two major pathways in humans; the de novo pathway, and the salvage pathway. In humans the de novo pathway starts with tryptophan (NAD biosynthesis II (from tryptophan)). About This Pathway In addition to de novo synthesis of NAD (NAD biosynthesis II (from tryptophan)) and regeneration from nicotinamide degradation products and extracellular nicotinate (pyridnucsal-pwy), human posseses an additional route for synthesizing NAD, called the nicotinamide riboside salvage pathway (PMID 15137942). In this pathway nicotinamide_ribose is converted to beta-nicotinamide D-ribonucleotide and subsequently to NAD+, in reactions catalyzed by the enzymes monomer-13653 and enzrxn-14563.
References, PMID: 15137942

Steps in order:

Step 1. 1-(beta-D ribofuranosyl)nicotinamide + ATP → beta-nicotinamide D-ribonucleotide + ADP + H+
Equation: ATP + 1-(beta-D ribofuranosyl)nicotinamide => ADP + H+ + beta-nicotinamide D-ribonucleotide
Compartment: cytosol
Catalyst: MIBP (NMRK2) | NRK 1 (NMRK1) (EC 2.7.1.22)
Where:
  1-(beta-D ribofuranosyl)nicotinamide = N-ribosylnicotinamide
Followed by: step 2

Step 2. beta-nicotinamide D-ribonucleotide + ATP + H+ → NAD+ + diphosphate
Equation: ATP + H+ + beta-nicotinamide D-ribonucleotide => diphosphate + NAD+
Compartment: cytosol
Catalyst: Nicotinamide mononucleotide adenylyltransferase 2 (NMNAT2) | PNAT-3 (NMNAT3) | Nicotinamide mononucleotide adenylyltransferase 1 (NMNAT1) (EC 2.7.7.1)

Genes (5): NMNAT1, NMNAT2, NMNAT3, NMRK1, NMRK2